Relations of Homo sapiens EEF1A1P4 in Comparative Toxicogenomics Database, through Pathway Commons

EEF1A1P4 is affected by methylparaben [PMID 31745603].